benzyladenine-9-N-glucoside (cpd24519) in ModelSEED biochemistry

formula C18H21N5O5, charge 0, mass 387.0; SMILES OC[C@H]1O[C@H](n2cnc3c(NCc4ccccc4)ncnc32)[C@H](O)[C@@H](O)[C@@H]1O; InChIKey KRUUBWXADMDQSI-YYZLIPTLSA-N

MetaCyc CPD-4608

Formed in:
- N-Benzyladenine + UDP-GLUCOSE <=> UDP + H+ + benzyladenine-9-N-glucoside (rxn23992, EC 2.4.1.-)
- UDP-glucose + N-Benzyladenine <=> UDP + H+ + benzyladenine-9-N-glucoside (rxn23993, EC 2.4.1.-)